MNXR192662: D-glucose 1-phosphate transport via diffusion

Reaction: alpha-D-glucose 1-phosphate (MNXM1364214) [side 1] = alpha-D-glucose 1-phosphate (MNXM1364214) [side 2]
Mass and charge balanced. Transport between compartments.
Compounds:
- alpha-D-glucose 1-phosphate (MNXM1364214; chebi:58601), C6H11O9P, charge -2, SMILES O=P([O-])([O-])O[C@H]1O[C@H](CO)[C@@H](O)[C@H](O)[C@H]1O

The same reaction in each source database:
- ModelSEED rxn08545 (D-glucose 1-phosphate transport via diffusion; G1Ptex): Glucose-1-phosphate [inside] = Glucose-1-phosphate [outside]
